PRKCE: pathway-derived functional interactions
Reactome functional interaction network. Organism: Homo sapiens.

- PRKCE acts on [activation, same reaction] SRC.
- PRKCE acts on [activation] ADCY1, ADCY2, ADCY3, ADCY4, ADCY5, ADCY6, ADCY7, ADCY8, ADCY9, BCAR1, CABIN1, CHUK, CRK, HRAS, IKBKB, IKBKG, PAK2, PAK4, PTK2B, TBXA2R, TIAM1.
- PRKCE acts on [catalysis] ADAM17, GRIN1, GRIN2A, GRIN2B, GRIN2C, GRIN2D, GRIN3A, RAF1.
- PRKCE inhibits (-) [inhibition, predicted, same reaction] MAPK3.
- PRKCE inhibits (-) [inhibition, predicted] MAP2K1.
- PRKCE inhibits (-) [inhibition, same complex, shared input] CDK4.
- PRKCE inhibits (-) and is acted on by [activation, inhibition] MAP2K2.
- PRKCE is acted on by [activation] IL2, IL2RA, IL2RB, IL2RG, JAK1, JAK3, LCK.
- PRKCE is acted on by [catalysis, same reaction] PIK3CB.
- PRKCE is acted on by [catalysis] CHRM1, CHRM2, CHRM3, CHRM4, CHRM5, ERBB2, ERBB4, FGFR1, FGFR2, FGFR3, FGFR4, FRS2, GAB1, GAB2, GAB3, PLCG1, RASA1, RASAL2, RIPK1, SHC3, SOS1, SOS2, STAT1, STAT4, STAT5A, STAT5B, STAT6, TRADD, TRAF2.
- PRKCE is functionally linked, without direction, to [same complex, shared input] CDC42, PKN1, PPP1CA, PRKAG1, PRKAR2A, PRKAR2B.
- PRKCE is functionally linked, without direction, to [same complex] F2RL2, PARD6A.
- PRKCE is functionally linked, without direction, to [same reaction] PIK3R1, PRKG1, YES1.